Pathway: protein lipoylation via endogenous pathway
Organism: Aliivibrio fischeri (strain ATCC 700601 / ES114) (Vibrio fischeri)

Class: Protein modification

Sub-pathway: protein N(6)-(lipoyl)lysine from octanoyl-[acyl-carrier-protein]
Step 1 of 2: Octanoyltransferase, gene lipB (VF_0743), UniProt Q5E6V8, EC 2.3.1.181
  octanoyl-[ACP] + L-lysyl-[protein] = N(6)-octanoyl-L-lysyl-[protein] + holo-[ACP] + H(+) [RHEA:17665]
  Location: Cytoplasm
  Evidence for the pathway: by sequence model
Step 2 of 2: Lipoyl synthase, gene lipA (VF_0742), UniProt Q5E6V9, EC 2.8.1.8
  [[Fe-S] cluster scaffold protein carrying a second [4Fe-4S](2+) cluster] + N(6)-octanoyl-L-lysyl-[protein] + 2 oxidized [2Fe-2S]-[ferredoxin] + 2 S-adenosyl-L-methionine + 4 H(+) = [[Fe-S] cluster scaffold protein] + N(6)-[(R)-dihydrolipoyl]-L-lysyl-[protein] + 4 Fe(3+) + 2 hydrogen sulfide + 2 5'-deoxyadenosine + 2 L-methionine + 2 reduced [2Fe-2S]-[ferredoxin] [RHEA:16585]
  Cofactors: [4Fe-4S] cluster
  Location: Cytoplasm
  Evidence for the pathway: by sequence model
